Pathway: fatty acid biosynthesis
Organism: Listeria innocua serovar 6a (strain ATCC BAA-680 / CLIP 11262)

Class: Lipid metabolism

Member: Acyl carrier protein, gene acpP (lin1920), UniProt P63440
  Location: Cytoplasm
  Function: Carrier of the growing fatty acid chain in fatty acid biosynthesis.
  Evidence for the pathway: by sequence model
Member: Beta-ketoacyl-[acyl-carrier-protein] synthase III, gene fabH (lin2305), UniProt Q929H1, EC 2.3.1.180
  malonyl-[ACP] + acetyl-CoA + H(+) = 3-oxobutanoyl-[ACP] + CO2 + CoA [RHEA:12080]
  Location: Cytoplasm
  Function: Catalyzes the condensation reaction of fatty acid synthesis by the addition to an acyl acceptor of two carbons from malonyl-ACP. Catalyzes the first condensation reaction which initiates fatty acid synthesis and may therefore play a role in governing the total rate of fatty acid production. Possesses both acetoacetyl-ACP synthase and acetyl transacylase activities. Its substrate specificity determines the biosynthesis of branched-chain and/or straight-chain of fatty acids.
  Evidence for the pathway: by sequence model
